licheninase
EC 3.2.1.73
Class: Hydrolases > Glycosylases > Glycosidases, i.e. enzymes that hydrolyse O- and S-glycosyl compounds
Systematic name: (1->3)-(1->4)-beta-D-glucan 4-glucanohydrolase
Also called: lichenase; beta-(1->4)-D-glucan 4-glucanohydrolase; 1,3; 1,4-beta-glucan endohydrolase; 1,3; 1,4-beta-glucan 4-glucanohydrolase; 1,3-1,4-beta-D-glucan 4-glucanohydrolase

Reaction:
* Hydrolysis of (1->4)-beta-D-glucosidic linkages in beta-D-glucans containing (1->3)- and (1->4)-bonds

Comment:
* Acts on lichenin and cereal beta-D-glucans, but not on beta-D-glucans containing only 1,3- or 1,4-bonds.

Orthologs:
* licheninase (bglS, K01216)
* licheninase (K25108)

History:
* EC 3.2.1.73 created 1972

References:
* Barras DR et al. Enzyme-substrate relations among beta-glucan hydrolases. Adv Chem Ser 95:105-138 (1969)
